A drug

Properties:
* Formula: C17H21NO3. HBr
* Exact mass: 367.0783
* Mol weight: 368.26

Efficacy:
* Dementia therapeutic agent, Acetylcholinesterase inhibitor

Diseases:
* Dementia of the Alzheimer's type

Targets:
* ACHE

Pathways of the targets:
* Glycerophospholipid metabolism (hsa00564)
* Cholinergic synapse (hsa04725)

Metabolism:
* Enzyme: CYP2D6, CYP3A4

Class:
* Neuropsychiatric agent
* DG01595  Cholinesterase inhibitor
* DG01593  Acetylcholinesterase inhibitor
* DG01968  Antidementia agent
* Metabolizing enzyme substrate
* DG01644  CYP2D6 substrate
* DG01633  CYP3A/CYP3A4 substrate
* DG02913  CYP3A4 substrate

This drug is Galantamine hydrobromide (JAN/USP).
KEGG drug D02173
Also called: Razadyne (TN); Reminyl (TN)

Classification:
* Anatomical Therapeutic Chemical (ATC) classification > N NERVOUS SYSTEM > N06 PSYCHOANALEPTICS > N06D ANTI-DEMENTIA DRUGS > N06DA Anticholinesterases > N06DA04 Galantamine
* USP drug classification > Antidementia Agents > Cholinesterase Inhibitors > Galantamine
* Therapeutic category of drugs in Japan > 1  Agents affecting nervous system and sensory organs > 11  Agents affecting central nervous system > 119  Miscellaneous > 1190  Miscellaneous
* Drug groups > Neuropsychiatric agent > DG01595  Cholinesterase inhibitor > DG01593  Acetylcholinesterase inhibitor > DG00985  Galantamine
* Drug groups > Neuropsychiatric agent > DG01968  Antidementia agent > DG00985  Galantamine
* Drug groups > Metabolizing enzyme substrate > DG01644  CYP2D6 substrate > DG00985  Galantamine
* Drug groups > Metabolizing enzyme substrate > DG01633  CYP3A/CYP3A4 substrate > DG02913  CYP3A4 substrate > DG00985  Galantamine
* Drug classes > Neuropsychiatric agent > DG01968  Antidementia agent
* Target-based classification of drugs > Enzymes > Hydrolases (EC3) > Carboxylic-ester hydrolases > ACHE
* New drug approvals in the USA [br08319.html] > New molecular entities and new therapeutic biological products
* New drug approvals in Japan [br08318.html] > Drugs with new active ingredients
* New drug approvals in the USA, Europe and Japan [br08328.html] > Approval dates by FDA, EMA and PMDA
* Drug metabolizing enzymes and transporters [br08309.html] > Drug metabolizing enzymes
* Pharmacogenomic biomarkers [br08341.html] > Polymorphisms and mutations affecting drug response

Comment:
* Therapeutic category: 1190
* ATC code: N06DA04
* Chemical structure group: DG00985
* Product (DG00985): D02173<JP/US>

Cross-references:
* CAS: 1953-04-4
* PubChem: 7849234
* LigandBox: D02173
* NIKKAJI: J220.074K
